Relations of Homo sapiens SATB1 in Comparative Toxicogenomics Database, through Pathway Commons
Gene-to-gene relations here were derived automatically, often by joining two papers through a shared chemical. They need not mean that one gene acts on the other.

SATB1 has its expression controlled by NOG [PMID 27188386].
SATB1 is affected by 2,3,7,8-tetrachlorodibenzodioxine [PMID 22574217, 24058054]; 4-hydroxynon-2-enal [PMID 12419474]; 5-aza-2'-deoxycytidine [PMID 17145863]; CGP 52608 [PMID 28238834]; Copper [PMID 20931265]; FR900359 [PMID 37730182]; Selenium [PMID 19244175]; Vitamin E [PMID 19244175]; aflatoxin B1 [PMID 27153756]; all-trans-retinoic acid [PMID 31600526]; antimycin A [PMID 33512557]; atrazine [PMID 22378314]; azoxystrobin [PMID 33512557]; benzo[a]pyrene [PMID 21569818, 22316170, 27901495, 30453624]; benzo[a]pyrene diol epoxide I [PMID 20382639]; bisphenol A [PMID 26063408, 29275510]; butanal [PMID 26079696]; cadmium atom [PMID 31082426, 35301059]; cisplatin [PMID 27594783]; cyclosporin A [PMID 20106945]; deguelin [PMID 33512557]; disodium selenite [PMID 18175754]; dorsomorphin [PMID 27188386]; doxorubicin [PMID 29803840]; entinostat [PMID 26272509, 27188386].
SATB1 is affected by fenpyroximate [PMID 33512557]; fulvestrant [PMID 31601247]; geraniol [PMID 27683099]; hydroquinone [PMID 31256213]; lead(0) [PMID 28903495]; methylmercury chloride [PMID 28001369]; nickel sulfate [PMID 16780908]; niclosamide [PMID 36318118]; paracetamol [PMID 21420995, 26690555]; picoxystrobin [PMID 33512557]; potassium chromate [PMID 22714537]; pyrimidifen [PMID 33512557]; rotenone [PMID 33512557]; sodium arsenite [PMID 28589171, 34032870]; sulforaphane [PMID 31838189]; sunitinib [PMID 31533062]; tert-butyl hydroperoxide [PMID 15336504]; testosterone [PMID 33359661]; thifluzamide [PMID 33512557]; thiosemicarbazone [PMID 20931265]; valproic acid [PMID 23179753, 25979313, 28001369, 29154799].
SATB1 is in a complex with RORA.